Reaction: zealexin A2 (MNXM22481) = zealexin A1 (MNXM7886)
Not balanced or not checked.
Compounds:
- zealexin A2 (MNXM22481; metacycM:CPD-13570), C15H21O3, charge -1, SMILES CC1(C)CCC=C([C@]2(O)CC=C(C(=O)[O-])CC2)C1
- zealexin A1 (MNXM7886; chebi:141852), C15H21O2, charge -1, SMILES CC1(C)CCC=C([C@@H]2CC=C(C(=O)[O-])CC2)C1

The same reaction in each source database:
- MetaCyc: zealexin A1 => zealexin A2
- ModelSEED: 4-(5,5-dimethylcyclohex-1-en-1-yl)-cyclohex-1-ene-1-carboxylic acid = (4S)-4-(5,5-dimethylcyclohex-1-en-1-yl)-4-hydroxycyclohex-1-ene-1-carboxylic acid

Names: RXN-12606.c

Source identifiers: MetaCyc RXN-12606, ModelSEED rxn23039
MetaNetX MNXR117658
